Organism: Pseudomonas aeruginosa PAO1
Location: Cytoplasmic
General function: L-phenylalanine catabolic process, biosynthetic process, cellular amino acid metabolic process
Specific function: transaminase activity, catalytic activity, pyridoxal phosphate binding

Protein: aromatic amino acid aminotransferase (phhC, PA0870); also called aspC; tyrB